Ctss: innate immunity interactions
Curated in InnateDB. Organism: Mus musculus.

Ctss interacts with Irf8 (physical association; Ctss dna). chromatin immunoprecipitation array, macrophage, ascites, PMID 21731497
Irf4 interacts with Ctss (physical association; Ctss dna). chromatin immunoprecipitation assay, dendritic cell, bone marrow-derived dendritic cell, PMID 24362890